Organism: Lactobacillaceae
Source: RegPrecise 3
Regulator type: Transcription factor
Regulation mode: repressor
Genomes: Oenococcus oeni PSU-1 (10 genes); Lactobacillus plantarum WCFS1 (9 genes); Pediococcus pentosaceus ATCC 25745 (10 genes); Lactobacillus sakei subsp. sakei 23K (9 genes); Lactobacillus casei ATCC 334 (4 genes); Lactobacillus fermentum IFO 3956 (8 genes); Lactobacillus salivarius subsp. salivarius UCC118 (5 genes); Lactobacillus brevis ATCC 367 (5 genes); Lactobacillus reuteri JCM 1112 (8 genes); Lactobacillus rhamnosus GG (5 genes)
Most common sites: AAATCTTTGACCTTATTTGACTTT, ATAGTCAAGATTGGTCAAAGTCAA, TAGGTCAAGAAAGGTCAAACCTTT, AAATGTTTGACCAATCTTGACTAT, TTAGTCAGGAATGGTCAAATTATG, AAGGTCAATAAAGGTCAAACATTG

Regulated gene orthologs, most conserved first:
- clpE (ATP-dependent Clp protease, ATP-binding subunit ClpE): 10 of 10 genomes (OEOE_0640, lp_1269, PEPE_0607, LSA1465, LSEI_1762, LAF_1388, LSL_0386, LVIS_1554, LAR_1257, LGG_01823)
- clpP (ATP-dependent Clp protease proteolytic subunit (EC 3.4.21.92)): 10 of 10 genomes (OEOE_0570, lp_0786, PEPE_0455, LSA0531, LSEI_0963, LAF_0360, LSL_1168, LVIS_0654, LAR_0379, LGG_00931)
- ctsR (Stress and heat shock response transcriptional regulator CtsR, CtsR family): 8 of 10 genomes (OEOE_0513, lp_1018, PEPE_1428, LSA1780, LSEI_2518, LSL_0195, LVIS_1701, LGG_02500)
- clpC (ATP-dependent Clp protease ATP-binding subunit ClpC): 8 of 10 genomes (OEOE_0514, lp_1019, PEPE_1427, LSA1779, LSEI_2517, LSL_0196, LVIS_1700, LGG_02499)
- grpE (Heat shock protein GrpE): 6 of 10 genomes (OEOE_1310, lp_2028, PEPE_0895, LSA1237, LAF_0750, LAR_0678)
- dnaK (Chaperone protein DnaK): 6 of 10 genomes (OEOE_1309, lp_2027, PEPE_0896, LSA1236, LAF_0751, LAR_0679)
- dnaJ (Chaperone protein DnaJ): 6 of 10 genomes (OEOE_1308, lp_2026, PEPE_0897, LSA1235, LAF_0752, LAR_0680)
- hrcA (Heat shock response transcriptional regulator HrcA, HrcA family): 5 of 10 genomes (lp_2029, PEPE_0894, LSA1238, LAF_0749, LAR_0677)
- clpB (ATP-binding subunit of Clp protease and DnaK/DnaJ chaperones): 5 of 10 genomes (lp_1903, LSA1040, LSL_0863, LVIS_0762, LGG_01367)
- groS (Heat shock protein 60 family co-chaperone GroES): 4 of 10 genomes (OEOE_1397, PEPE_0420, LAF_0325, LAR_0342)
- groL (Heat shock protein 60 family chaperone GroEL): 4 of 10 genomes (OEOE_1396, PEPE_0421, LAF_0326, LAR_0343)
- hsp (Small heat shock protein): 1 of 10 genomes (OEOE_0289)

Regulog: CtsR - Lactobacillaceae
Biological process: Heat shock response
Effector: Heat shock
Regulator family: CtsR
